Organism: Lactobacillaceae
Source: RegPrecise 3
Regulator type: Transcription factor
Regulation mode: repressor
Genomes: Lactobacillus plantarum WCFS1 (8 genes); Lactobacillus johnsonii NCC 533 (5 genes); Lactobacillus acidophilus NCFM (9 genes); Pediococcus pentosaceus ATCC 25745 (8 genes); Lactobacillus sakei subsp. sakei 23K (5 genes); Lactobacillus delbrueckii subsp. bulgaricus ATCC BAA-365 (8 genes); Lactobacillus casei ATCC 334 (11 genes); Lactobacillus fermentum IFO 3956 (9 genes); Lactobacillus salivarius subsp. salivarius UCC118 (6 genes); Lactobacillus brevis ATCC 367 (8 genes); Lactobacillus helveticus DPC 4571 (9 genes); Lactobacillus reuteri JCM 1112 (7 genes); Lactobacillus rhamnosus GG (11 genes)
Most common sites: ATACCATATCTTGTAT, CACCAATATATTGTAT, CTACTATATATAGTAT, GCACTATCAATTGTAT, ACCCTAGATGTTGTGT, TCACCACATGTTGTAT

Regulated gene orthologs, most conserved first:
- nrdD (Ribonucleotide reductase of class III (anaerobic), large subunit (EC 1.17.4.2)): 12 of 13 genomes (lp_2932, LJ0137, LBA0160, PEPE_0484, LSA1459, LBUL_0185, LSEI_0131, LAF_1376, LSL_1332, lhv_0169, LAR_1249, LGG_00138)
- nrdG (Ribonucleotide reductase of class III (anaerobic), activating protein (EC 1.97.1.4)): 12 of 13 genomes (lp_2931, LJ0138, LBA0161, PEPE_0485, LSA1458, LBUL_0186, LSEI_1742, LAF_1375, LSL_1331, lhv_0170, LAR_1248, LGG_01800)
- dgk2 (Deoxyadenosine kinase (EC 2.7.1.76) / Deoxyguanosine kinase (EC 2.7.1.113)): 10 of 13 genomes (lp_1329, LJ1825, LBA1950, PEPE_0650, LBUL_2018, LSEI_1205, LVIS_1520, lhv_2080, LAR_1221, LGG_01222)
- nrdH (Glutaredoxin-like protein NrdH): 9 of 13 genomes (lp_0694, PEPE_1487, LSA0942, LSEI_1467, LAF_0281, LSL_1230, LVIS_0597, LAR_0313, LGG_01473)
- nrdE (Ribonucleotide reductase of class Ib (aerobic), alpha subunit (EC 1.17.4.1)): 9 of 13 genomes (lp_0693, PEPE_1488, LSA0941, LSEI_1468, LAF_1674, LSL_1232, LVIS_0596, LAR_0312, LGG_01474)
- pnuN (NrdR-regulated deoxyribonucleotide transporter, PnuC-like): 9 of 13 genomes (lp_0259, LJ0643, LBA1653, LSA1189, LSEI_1204, LVIS_0311, lhv_1757, LAR_1670, LGG_01221)
- nrdF (Ribonucleotide reductase of class Ib (aerobic), beta subunit (EC 1.17.4.1)): 8 of 13 genomes (lp_0692, PEPE_1489, LSEI_1469, LAF_1673, LSL_1233, LVIS_0595, LAR_0311, LGG_01475)
- dgk1 (Deoxyadenosine kinase (EC 2.7.1.76) / Deoxyguanosine kinase (EC 2.7.1.113)): 7 of 13 genomes (lp_1011, LJ1824, LBA1949, PEPE_1437, LBUL_2017, LVIS_1711, lhv_2079)
- nrdJ (Ribonucleotide reductase of class II (coenzyme B12-dependent) (EC 1.17.4.1)): 6 of 13 genomes (LBA0041, LBUL_0079, LSEI_2287, LVIS_1898, lhv_0042, LGG_02296)
- pduO (Cob(I)alamin adenosyltransferase PduO (EC 2.5.1.17)): 6 of 13 genomes (LBA0038, LBUL_0082, LSEI_2284, LVIS_1897, lhv_0039, LGG_02293)
- cbrX (Additional lipoprotein component of predicted cobalamin ECF transporter): 5 of 13 genomes (LBA0040, LBUL_0080, LSEI_2286, lhv_0041, LGG_02295)
- cbrT (Substrate-specific component CbrT of predicted cobalamin ECF transporter): 5 of 13 genomes (LBA0039, LBUL_0081, LSEI_2285, lhv_0040, LGG_02294)
- nrdI (Ribonucleotide reduction protein NrdI): 2 of 13 genomes (LAF_1675, LSL_1231)
- mntH2 (Predicted manganese transport protein): 1 of 13 genomes (PEPE_0483)

Regulog: NrdR - Lactobacillaceae
Biological process: Deoxyribonucleotide biosynthesis
Effector: Deoxyribonucleotides
Regulator family: NrdR
